3-Oxosteroid (cpd01291) in ModelSEED biochemistry

formula C19H30O, charge 0, mass 274.0; SMILES CC12CCCC1C1CCC3CC(=O)CCC3(C)C1CC2; InChIKey VMNRNUNYBVFVQI-UHFFFAOYSA-N

KEGG C01876

Formed in:
- NAD + 3alpha-Hydroxysteroid <=> NADH + H+ + 3-Oxosteroid (rxn40224, EC 1.1.1.357)
- NADP + 3alpha-Hydroxysteroid <=> NADPH + H+ + 3-Oxosteroid (rxn40225)
Consumed in:
- 3-Oxosteroid + A <=> 3-Oxo-delta1-steroid + AH2 (rxn06471, EC 1.3.99.4)